Candidate Homo sapiens genes, from OCR of the figure and alias matching: GPX4, ACSL4, LPCAT3, GSR
Candidate Mus musculus genes, from OCR of the figure and alias matching: Gpx4, Acsl4, Lpcat3, pl, Gsr

Caption: The ferroptosis signaling pathway. Ferroptosis is regulated by two major regulatory mechanisms, namely the cystine/glutathione (GSH)/glutathione peroxidase 4 (Gpx4) axis and the NAD(P)H/ferroptosis suppressor protein 1 (FSP1)/ubiquinone (CoQ10) axis. The cystine/glutathione (GSH)/glutathione peroxidase 4 (Gpx4) axis regulates ferroptosis suppression through the cystine/GSH/Gpx4 nexus is accomplished by the main stages of cystine absorption and decrease, respectively, GSH production, and Gpx4 activation, among others, and the conversion of oxidized phospholipids (PLs) into their homologous alcohols (PL-OH) by the enzyme Gpx4, which uses GSH as a substrate. It has been shown that the enzymes acyl-CoA synthetase long-chain family member 4 (ACSL4) as well as lysophosphatidylcholine acyltransferase 3 (LPCAT3) are involved in integrating polyunsaturated fatty acids (PUFAs) within cellular membranes, making them susceptible to ferroptosis activation. As a result, the oxidation of lipid bilayers may proceed enzymatically and/or nonenzymatically by auto-oxidation, depending on the situation. The antiferroptotic activity of FSP1 in the NAD(P)H/FSP1/CoQ10 system is attributed to its oxidoreductase activity, which is activated by converting extramitochondrial CoQ10 to ubiquinol using NAD(P)H/H+. To avoid lipid peroxidation, ubiquinol either reduces lipid radicals (PL-OO) directly or indirectly via the use of vitamin E (-tocopherol) must be present. Apart from that, the mevalonate pathway produces precursors for CoQ10 and squalene, the latter of which is beneficial in the prevention of ferroptosis because of its antioxidant action.
Paper: Ferroptosis: A New Road towards Cancer Management. Iqra Bano, et al. Molecules. 2022 Apr;27(7):2129. PMC9000380, F1
Pathway figure: Ferroptosis: A New Road towards Cancer Management
